Clca3a2 (MGI:MGI:1931471)
Organism: Mus musculus
Type: Gene Ontology causal activity model

Annotated activities:
- Clca3a2 has intracellularly calcium-gated chloride channel activity [PMID 11483609]
- Clca3a2 acts causally upstream of or within chloride transport [PMID 11483609]
- Clca3a2 acts causally upstream of or within extrinsic apoptotic signaling pathway in absence of ligand [PMID 11483609]
- Clca3a2 acts causally upstream of or within anoikis [PMID 11483609]
Other statements:
- Clca3a2 (located in plasma membrane) [PMID 11483609]